diphenyliodonium
Bos taurus, Comparative Toxicogenomics Database, MeSH C031291

Diphenyliodonium results in increased expression of mRNA:
- ANGPT2 (PMID 10854229)
